L-asparagine biosynthesis III (tRNA-dependent)

Organisms with evidence: Arabidopsis thaliana
Source: PlantCyc 17.0

Steps:
1. tRNAAsn + L-aspartate + ATP => an L-aspartyl-[tRNAAsn] + pyrophosphate + AMP (EC 6.1.1.23; RXN490-3616)
   no enzyme is linked to this step in the database
2. ATP + an L-aspartyl-[tRNAAsn] => ADP + a 4-phosphooxy-L-aspartyl-[tRNAAsn] (RXN-20080)
   no enzyme is linked to this step in the database
3. L-glutamine + H2O => L-glutamate + ammonia + H+ (EC 3.5.1.38, 3.5.1.2; GLUTAMIN-RXN)
   enzyme: glutaminase [Arabidopsis thaliana], encoded by PDX2 (AT5G60540); evidence: PMID 17468224. Note: The protein encoded by the Arabidopsis thaliana gene PDX2 was shown to have glutaminase activity. Mutants defective in this gene are arrested at the globular stage of embryo development.
4. a 4-phosphooxy-L-aspartyl-[tRNAAsn] + ammonia => an L-asparaginyl-[tRNAAsn] + phosphate (RXN-20081)
   no enzyme is linked to this step in the database
   follows step 2

Genes (1): PDX2

Identifier: PWY490-4
Pathway class: L-asparagine Biosynthesis; Aminoacyl-tRNA Charging
References: PMID 18441100

Summary:
The formation of aminoacylated tRNAs (aa-tRNAs) plays a central role in protein synthesis. Although most of the 20 aa-tRNAs are synthesized by direct attachment of each amino acid to its cognate transfer RNAs (tRNAs) by aminoacyl-tRNA synthetases (aaRSs), some such as Asn-tRNAasn and Gln-tRNAgln can be synthesized by an indirect and nonconventional method as shown in this pathway.
